Brazilin
KEGG compound C09920

[Properties]
* Formula: C16H14O5
* Exact mass: 286.0841
* Mol weight: 286.28

[Classification]
* Lipids > PK  Polyketides > PK12 Flavonoids > PK1210 Neoflavonoids

[Cross-references]
* CAS: 474-07-7
* PubChem: 12106
* ChEBI: 3170
* LIPIDMAPS: LMPK12100062
* KNApSAcK: C00010268
* J-GLOBAL: J631.276D
